Histone-lysine N-methyltransferase SUV39H2 (gene SUV39H2, UniProt Q9H5I1, HMDBP00424, locus 10p13); also called H3-K9-HMTase 2, Histone H3-K9 methyltransferase 2, Lysine N-methyltransferase 1B, Su(var)3-9 homolog 2, Suppressor of variegation 3-9 homolog 2

Organism: Homo sapiens
EC: 2.1.1.-
Location: Nucleus; Chromosome; centromere
General function: Involved in chromatin binding
Specific function: Histone methyltransferase that specifically trimethylates 'Lys-9' of histone H3 using monomethylated H3 'Lys-9' as substrate. H3 'Lys-9' trimethylation represents a specific tag for epigenetic transcriptional repression by recruiting HP1 (CBX1, CBX3 and/or CBX5) proteins to methylated histones. Mainly functions in heterochromatin regions, thereby playing a central role in the establishment of constitutive heterochromatin at pericentric and telomere regions. H3 'Lys-9' trimethylation is also required to direct DNA methylation at pericentric repeats. SUV39H1 is targeted to histone H3 via its interaction with RB1 and is involved in many processes, such as cell cycle regulation, transcriptional repression and regulation of telomere length. May participate in regulation of higher-order chromatin organization during spermatogenesis.
Domains: Chromo (PF00385), SET (PF00856), Pre-SET (PF05033)

Reactions:
S-Adenosylmethionine + L-lysine-[histone] = S-Adenosylhomocysteine + N(6)-methyl-L-lysine-[histone] (experimental data)
Protein lysine + S-Adenosylmethionine = Protein N6-methyl-L-lysine + S-Adenosylhomocysteine (experimental data; R03875)
S-Adenosylmethionine + Protein N6-methyl-L-lysine = S-Adenosylhomocysteine + Protein N6,N6-dimethyl-L-lysine (experimental data; R04866)
S-Adenosylmethionine + Protein N6,N6-dimethyl-L-lysine = S-Adenosylhomocysteine + Protein N6,N6,N6-trimethyl-L-lysine (experimental data; R04867)

Associated metabolites:
S-Adenosylmethionine; S-Adenosylhomocysteine

Pathways:
Lysine degradation (map00310)

Gene Ontology:
Biological process: transcription, DNA-dependent; regulation of transcription, DNA-dependent; cell differentiation; chromatin remodeling; male meiosis; chromatin assembly or disassembly
Cellular component: chromosome, centromeric region; nuclear heterochromatin; chromatin
Component: nucleus; chromatin; chromosomal part; intracellular organelle part; organelle part; intracellular membrane-bounded organelle; membrane-bounded organelle; organelle
Function: protein-lysine n-methyltransferase activity; histone-lysine n-methyltransferase activity; ion binding; protein methyltransferase activity; transferase activity; zinc ion binding; transition metal ion binding; chromatin binding; transferase activity, transferring one-carbon groups; methyltransferase activity; cation binding; metal ion binding; binding; catalytic activity
Molecular function: zinc ion binding; histone methyltransferase activity (H3-K9 specific); chromatin binding
Process: chromatin modification; cellular process; cellular component organization at cellular level; organelle organization; chromosome organization; chromatin organization; chromatin assembly or disassembly

References:
PMID 14702039, PMID 15489334, PMID 18669648, PMID 19413330, PMID 15164054, PMID 17974005, PMID 16959974, PMID 14765126, PMID 15107829